Candidate Homo sapiens genes, from OCR of the figure and alias matching: PIK3R4, AKT1, AKT2, PIK3CA, PIK3R6, PIK3R5, PIK3R3, PIK3CD, SOD3, PIK3CB, AKT3, PIK3CG

Caption: Activation of growth factor receptor by ligand (for example, IIS) activates a signaling cascade involving tyrosine phosphorylation of the receptor and downstream signaling factors. The protein tyrosine phosphatase (PTP) normally limits signaling by removing the phosphate residues from the receptor and downstream signaling pathway factors including AKT. The activated receptor and/or activated PI3K activate nearby membrane-associated NADPH oxidase enzyme. The NADPH oxidase catalyzes the production of extracellular superoxide. Extracellular superoxide dismutase enzyme (ecSOD) then converts the superoxide into hydrogen peroxide (H2O2). The H2O2 enters the cell through the aquaporin water channel, thereby creating a localized burst of hydrogen peroxide near the receptor and downstream signaling factors (indicated with red-color background). The H2O2 reversibly inactivates the PTP, thereby amplifying the magnitude of signaling through the pathway. The signaling pathway down-regulates mitochondrial turnover, thereby creating increased mitochondrial abundance, ATP production and ROS production, including H2O2 (indicated in red) that support growth and sexual differentiation. The mitochondrial H2O2 further contributes to the inactivation of PTP, potentially creating a positive feedback loop. The ultimate consequences of reduced mitochondrial turnover are longer-lived and more damage-prone mitochondria, mitochondrial maintenance failure and aging. Mito = mitochondria.
Paper: Sex-specific gene expression and life span regulation. John Tower. Trends Endocrinol Metab. 2017 Oct;28(10):735-747. PMC5667568, F3
Pathway figure: Sex-specific gene expression and life span regulation
